A compound

## Properties
- Formula: C9H6F3N3O
- Exact mass: 229.0463
- Mol weight: 229.1587

## Classification
- Pesticides > Pesticides > Insecticides > Others

This compound is Flonicamid.
KEGG compound C18463

## Cross-references
- CAS: 158062-67-0
- PubChem: 124489137
- ChEBI: 39291
